AMP biosynthesis via salvage pathway in Caldicellulosiruptor saccharolyticus (strain ATCC 43494 / DSM 8903 / Tp8T 6331)

Class: Purine metabolism

Sub-pathway: AMP from ADP
Step 1 of 1: Adenylate kinase, gene adk (Csac_2267), UniProt A4XLR0, EC 2.7.4.3
  AMP + ATP = 2 ADP [RHEA:12973]
  Location: Cytoplasm
  Evidence for the pathway: by sequence model

Sub-pathway: AMP from adenine
Step 1 of 1: Adenine phosphoribosyltransferase, gene apt (Csac_1000), UniProt A4XI79, EC 2.4.2.7
  AMP + diphosphate = 5-phospho-alpha-D-ribose 1-diphosphate + adenine [RHEA:16609]
  Location: Cytoplasm
  Function: Catalyzes a salvage reaction resulting in the formation of AMP, that is energically less costly than de novo synthesis.
  Evidence for the pathway: by sequence model
